Organism: Pasteurella multocida (strain Pm70)

Sub-pathway: 2-hydroxy-3-oxobutyl phosphate from D-ribulose 5-phosphate
Step 1 of 1: 3,4-dihydroxy-2-butanone 4-phosphate synthase, gene ribB (PM1385), UniProt P57940, EC 4.1.99.12
  D-ribulose 5-phosphate = (2S)-2-hydroxy-3-oxobutyl phosphate + formate + H(+) [RHEA:18457]
  Cofactors: Mg(2+), Mn(2+)
  Function: Catalyzes the conversion of D-ribulose 5-phosphate to formate and 3,4-dihydroxy-2-butanone 4-phosphate.
  Evidence for the pathway: by sequence model

Sub-pathway: 5-amino-6-(D-ribitylamino)uracil from GTP
Step 1 of 4: GTP cyclohydrolase-2, gene ribA (PM0677), UniProt P57863, EC 3.5.4.25
  GTP + 4 H2O = 2,5-diamino-6-hydroxy-4-(5-phosphoribosylamino)-pyrimidine + formate + 2 phosphate + 3 H(+) [RHEA:23704]
  Cofactors: Zn(2+)
  Evidence for the pathway: by sequence model

Sub-pathway: riboflavin from 2-hydroxy-3-oxobutyl phosphate and 5-amino-6-(D-ribitylamino)uracil
Step 1 of 2: 6,7-dimethyl-8-ribityllumazine synthase, gene ribH (PM0731), UniProt P57869, EC 2.5.1.78
  (2S)-2-hydroxy-3-oxobutyl phosphate + 5-amino-6-(D-ribitylamino)uracil = 6,7-dimethyl-8-(1-D-ribityl)lumazine + phosphate + 2 H2O + H(+) [RHEA:26152]
  Function: Catalyzes the formation of 6,7-dimethyl-8-ribityllumazine by condensation of 5-amino-6-(D-ribitylamino)uracil with 3,4-dihydroxy-2-butanone 4-phosphate. This is the penultimate step in the biosynthesis of riboflavin.
  Evidence for the pathway: by sequence model

Pathway: riboflavin biosynthesis (cofactor biosynthesis) in Pasteurella multocida (strain Pm70).
